GTPase HRas-GDP with Phosphate complex (GTPase HRas, HRAS, UniProt P01112)

Organism: Homo sapiens
Cofactors: Phosphate
Modifications: Guanosine diphosphate on P01112

Reactions it takes part in
GTPase HRas-GDP with Phosphate complex => GTPase HRas with GTP
GTPase HRas-GDP with Phosphate complex <=> GTPase HRas with GTP